# chloramphenicol O-acetyltransferase
EC 2.3.1.28
Class: Transferases > Acyltransferases > Transferring groups other than aminoacyl groups
Systematic name: acetyl-CoA:chloramphenicol 3-O-acetyltransferase
Also called: chloramphenicol acetyltransferase; chloramphenicol acetylase; chloramphenicol transacetylase; CAT I; CAT II; CAT III

Reaction
  acetyl-CoA + chloramphenicol = CoA + chloramphenicol 3-acetate

Reactions in KEGG
  Acetyl-CoA + Chloramphenicol <=> CoA + Chloramphenicol 3-acetate (R03065)

Substrates
  acetyl-CoA; chloramphenicol

Products
  CoA; chloramphenicol 3-acetate

Orthologs
  chloramphenicol O-acetyltransferase type A (catA, K19271)
  chloramphenicol O-acetyltransferase type B (catB, K00638)

History
  EC 2.3.1.28 created 1972

References
  Shaw WV. The enzymatic acetylation of chloramphenicol by extracts of R factor-resistant Escherichia coli. J Biol Chem 242:687-93 (1967) PMID:5335032
  Shaw WV and Brodsky RF. Characterization of chloramphenicol acetyltransferase from chloramphenicol-resistant Staphylococcus aureus. J Bacteriol 95:28-36 (1968) PMID:4965980
